1-Chloro-4-(2,2-dichloro-1-phenylethyl)benzene
KEGG compound C15392
Also called: 1,1-Dichloro-2-(p-chlorophenyl)-2-phenylethane

Properties:
* Formula: C14H11Cl3
* Exact mass: 283.9926
* Mol weight: 285.5961

Cross-references:
* PubChem: 17396389
* ChEBI: 79893
* NIKKAJI: J113.323C
